# The Transmembrane Emp24 Domain-containing Protein (TMED) Family (TC 9.B.188)

Transporter Classification Database family. Class 9: Incompletely Characterized Transport Systems; subclass 9.B: Putative transport proteins.

Members of this family are involved in vesicular protein trafficking and mainly function in the early secretory pathway, but also in post-Golgi membranes. They are thought to act as cargo receptors at the lumenal side for incorporation of secretory cargo molecules into transport vesicles and to be involved in vesicle coat formation at the cytoplasmic side. In COPII vesicle-mediated anterograde transport, they are involved in the transport of GPI-anchored proteins and are proposed to act together with TMED10 as cargo receptors; the function specifically implies SEC24C and SEC24D of the COPII vesicle coat and lipid raft-like microdomains of the ER. They recognize GPI anchors, structurally remodeled in the ER by PGAP1 and MPPE1. COPI vesicle-mediated retrograde transport inhibits the GTPase-activating activity of ARFGAP1 towards ARF1, thus preventing immature uncoating and allowing cargo selection to take place. They are involved in trafficking of G protein-coupled receptors (GPCRs) and regulating F2RL1, OPRM1 and P2RY4 exocytic trafficking from the Golgi to the plasma membrane, thus contributing to receptor resensitization. They facilitate CASR maturation and stabilization in the early secretory pathway while increasing CASR plasma membrane targeting. They may be involved in the organization of intracellular membranes such as the maintenance of the Golgi apparatus and may play a role in the biosynthesis of secreted cargo, i.e., eventual processing (Beck et al. 2009). The p24/transmembrane emp24 domain (TMED) family of cargo receptors has been shown to be important in development and disease and has been reviewed (Aber et al. 2019). The members of the transmembrane emp24 domain-containing protein (TMED) family are found in four subfamilies, alpha (TMED 4, 9), beta (TMED 2), gamma (TMED1, 3, 5, 6, 7) and delta (TMED 10), with a total of nine members, which are important regulators of intracellular protein transport and are involved in normal embryonic development, as well as in the pathogenic processes of many human diseases including many forms of cancer (Zhou et al. 2023).

TMED proteins, also called p24 proteins, are members of a family of sorting receptors present in all representatives of the Eukarya and are abundantly present in all subcompartments of the early secretory pathway, namely the endoplasmic reticulum (ER), the Golgi, and the intermediate compartment. They are essential during the bidirectional transport between the ER and the Golgi. Mota et al. 2021 described the high-resolution structure of a TMED1 Golgi Dynamics (GOLD) representative and its biophysical characterization in solution. The crystal structure showed dimer formation that is present in solution in a salt-dependent manner, suggesting that the GOLD domain can form homodimers in solution, even in the absence of the TMED1 coiled-coil region. There are 8 TMED homologues in C. elegans. A functional protein from each subfamily is important for a shared set of developmental processes. A specific function for TMED genes is to facilitate breakdown of the basement membrane between the somatic gonad and vulval epithelial cells, suggesting a role for TMED proteins in tissue reorganization during animal development (Navarro and Chamberlin 2023). Association of TMED2 and TMED7 with TLRs facilitates anterograde transport from the ER to the Golgi (Holm et al. 2023).

TMED proteins play a critical role in the ER stress-associated unconvential protein secretion (UPS) of transmembrane proteins (Park et al. 2022). The gene silencing results reveal that TMED2, TMED3, TMED9 and TMED10 are involved in the UPS of transmembrane proteins, such as CFTR, pendrin and SARS-CoV-2 Spike. Subsequent mechanistic analyses indicated that TMED3 recognizes the ER core-glycosylated protein cargos and that the heteromeric TMED2/3/9/10 complex mediates their UPS. Co-expression of all four TMEDs improves, while each single expression reduces, the UPS and ion transport function of trafficking-deficient ΔF508-CFTR and p.H723R-pendrin, which cause cystic fibrosis and Pendred syndrome, respectively. In contrast, TMED2/3/9/10 silencing reduces SARS-CoV-2 viral release. These results provide evidence for a common role of TMED3 and related TMEDs in the ER stress-associated, Golgi-independent secretion of transmembrane proteins (Park et al. 2022).